Reaction: alpha-D-glucose 6-phosphate = D-glucose 6-phosphate
Mass and charge balanced.
Compounds:
- alpha-D-glucose 6-phosphate (MNXM1105855; chebi:58225), C6H11O9P, charge -2, SMILES O=P([O-])([O-])OC[C@H]1O[C@H](O)[C@H](O)[C@@H](O)[C@@H]1O
- D-glucose 6-phosphate (MNXM1364111; chebi:61548), C6H11O9P, charge -2, SMILES O=P([O-])([O-])OC[C@H]1OC(O)[C@H](O)[C@@H](O)[C@@H]1O

The same reaction in each source database:
- BiGG: Alpha-D-glucose 6 phosphate = D-Glucose 6-phosphate

Names: G6PI2 2

Source identifiers: BiGG G6PI2_2
MetaNetX MNXR157504
